Pathway figure: Cellular signalling by CpG-DNA
Paper: Activation of the immune system by bacterial CpG-DNA. Georg Häcker, et al. Immunology. 2002 Mar;105(3):245-251. PMC1782662, F1

Caption: Model of cellular signalling by CpG-DNA. CpG-DNA (either as a free molecule or encapsulated in whole bacteria) is taken up by an immune cell, for instance a dendritic cell (DC). After processing through a chloroquine-sensitive pathway, signalling starts by engagement of toll-like receptor 9 (TLR9). The proteins myeloid differentiation factor 88 (MyD88), interleukin-1 receptor-associated kinase (IRAK) and tumour necrosis factor receptor-associated factor 6 (TRAF6) activate cellular kinases such as IκB-kinase (IKK) and mitogen-activated protein kinase (MAPK), and signal transduction on these well-known pathways leads to gene induction and evokes effector functions such as cytokine secretion. An alternative or parallel pathway (see the text for details) has been suggested to involve the activation of DNA-PKcs by direct, cytoplasmic binding of CpG-DNA, leading to IKK activation and nuclear factor (NF)-κB induction.
